Acetaminophen (part 11 of 20)
Mus musculus, Comparative Toxicogenomics Database, MeSH D000082

- [Clofibrate co-treated with Acetaminophen] affects the expression of LIG3 mRNA (PMID 17585979)
- PPARA affects the reaction [[Clofibrate co-treated with Acetaminophen] affects the expression of LIG3 mRNA] (PMID 17585979)
- PANX1 gene mutant form inhibits the reaction [Acetaminophen results in decreased expression of LIPC mRNA] (PMID 29246445)
- [Clofibrate co-treated with Acetaminophen] affects the expression of LMNA mRNA (PMID 17585979)
- PPARA affects the reaction [[Clofibrate co-treated with Acetaminophen] affects the expression of LMNA mRNA] (PMID 17585979)
- [Clofibrate co-treated with Acetaminophen] affects the expression of LONP2 mRNA (PMID 17585979)
- PPARA affects the reaction [[Clofibrate co-treated with Acetaminophen] affects the expression of LONP2 mRNA] (PMID 17585979)
- PANX1 gene mutant form promotes the reaction [Acetaminophen results in decreased expression of LPIN1 mRNA] (PMID 29246445)
- [Clofibrate co-treated with Acetaminophen] affects the expression of LPIN2 mRNA (PMID 17585979)
- PPARA affects the reaction [[Clofibrate co-treated with Acetaminophen] affects the expression of LPIN2 mRNA] (PMID 17585979)
- [Clofibrate co-treated with Acetaminophen] affects the expression of LPL mRNA (PMID 17585979)
- LPL mRNA affects the susceptibility to Acetaminophen (PMID 27530116)
- PPARA affects the reaction [[Clofibrate co-treated with Acetaminophen] affects the expression of LPL mRNA] (PMID 17585979)
- [Clofibrate co-treated with Acetaminophen] affects the expression of LRP1 mRNA (PMID 17585979)
- PPARA affects the reaction [[Clofibrate co-treated with Acetaminophen] affects the expression of LRP1 mRNA] (PMID 17585979)
- [Clofibrate co-treated with Acetaminophen] affects the expression of LRP5 mRNA (PMID 17585979)
- PPARA affects the reaction [[Clofibrate co-treated with Acetaminophen] affects the expression of LRP5 mRNA] (PMID 17585979)
- PANX1 gene mutant form inhibits the reaction [Acetaminophen results in increased expression of LSS mRNA] (PMID 29246445)
- O(2)-vinyl-1-(pyrrolidin-1-yl)diazen-1-ium-1,2-diolate inhibits the reaction [Acetaminophen results in increased expression of LTA mRNA] (PMID 12540782)
- PANX1 gene mutant form inhibits the reaction [Acetaminophen results in increased expression of LY6D mRNA] (PMID 29246445)
- LY86 gene polymorphism results in increased susceptibility to Acetaminophen (PMID 19416960)
- PANX1 gene mutant form inhibits the reaction [Acetaminophen results in increased expression of LY96 mRNA] (PMID 29246445)
- [Clofibrate co-treated with Acetaminophen] affects the expression of LYPLA1 mRNA (PMID 17585979)
- PPARA affects the reaction [[Clofibrate co-treated with Acetaminophen] affects the expression of LYPLA1 mRNA] (PMID 17585979)
- [Clofibrate co-treated with Acetaminophen] affects the expression of MAFF mRNA (PMID 17585979)
- MAP3K5 protein affects the reaction [Acetaminophen results in increased expression of MAFF mRNA] (PMID 18700144)
- PPARA affects the reaction [[Clofibrate co-treated with Acetaminophen] affects the expression of MAFF mRNA] (PMID 17585979)
- [Clofibrate co-treated with Acetaminophen] affects the expression of MAFK mRNA (PMID 17585979)
- PPARA affects the reaction [[Clofibrate co-treated with Acetaminophen] affects the expression of MAFK mRNA] (PMID 17585979)
- [Clofibrate co-treated with Acetaminophen] affects the expression of MAL mRNA (PMID 17585979)
- PPARA affects the reaction [[Clofibrate co-treated with Acetaminophen] affects the expression of MAL mRNA] (PMID 17585979)
- [Clofibrate co-treated with Acetaminophen] affects the expression of MAP1LC3A mRNA (PMID 17585979)
- PPARA affects the reaction [[Clofibrate co-treated with Acetaminophen] affects the expression of MAP1LC3A mRNA] (PMID 17585979)
- [MLKL gene mutant form results in increased susceptibility to Acetaminophen] which results in decreased expression of MAP1LC3B protein (PMID 39985503)
- NR0B2 protein affects the reaction [Acetaminophen results in increased phosphorylation of MAP2K4 protein] (PMID 29943110)
- [RIPK1 protein affects the susceptibility to Acetaminophen] which affects the phosphorylation of MAP2K4 protein (PMID 33460648)
- [TNFAIP3 protein affects the susceptibility to Acetaminophen] which affects the phosphorylation of MAP2K4 protein (PMID 33460648)
- MAP3K5 protein affects the reaction [Acetaminophen results in increased expression of MCL1 mRNA] (PMID 18700144)
- MAP3K5 protein affects the reaction [Acetaminophen results in increased expression of MX2 mRNA] (PMID 18700144)
- MAP3K5 protein affects the reaction [Acetaminophen results in increased expression of MYH3 mRNA] (PMID 18700144)
- MAP3K5 protein affects the reaction [Acetaminophen results in increased expression of NAIP6 mRNA] (PMID 18700144)
- MAP3K5 protein affects the reaction [Acetaminophen results in increased expression of NEDD9 mRNA] (PMID 18700144)
- MAP3K5 protein affects the reaction [Acetaminophen results in increased expression of NIPAL2 mRNA] (PMID 18700144)
- MAP3K5 protein affects the reaction [Acetaminophen results in increased expression of NSMCE2 mRNA] (PMID 18700144)
- MAP3K5 protein affects the reaction [Acetaminophen results in increased expression of OBP2A mRNA] (PMID 18700144)
- MAP3K5 protein affects the reaction [Acetaminophen results in increased expression of OR13P5 mRNA] (PMID 18700144)
- MAP3K5 protein affects the reaction [Acetaminophen results in increased expression of OR4B1C mRNA] (PMID 18700144)
- MAP3K5 protein affects the reaction [Acetaminophen results in increased expression of OR8B1C mRNA] (PMID 18700144)
- MAP3K5 protein affects the reaction [Acetaminophen results in increased expression of PCDH11X mRNA] (PMID 18700144)
- MAP3K5 protein affects the reaction [Acetaminophen results in increased expression of PCDH7 mRNA] (PMID 18700144)
- MAP3K5 protein affects the reaction [Acetaminophen results in increased expression of PDCL2 mRNA] (PMID 18700144)
- MAP3K5 protein affects the reaction [Acetaminophen results in increased expression of PDE4B mRNA] (PMID 18700144)
- MAP3K5 protein affects the reaction [Acetaminophen results in increased expression of PRRX1 mRNA] (PMID 18700144)
- MAP3K5 protein affects the reaction [Acetaminophen results in increased expression of PVR mRNA] (PMID 18700144)
- MAP3K5 protein affects the reaction [Acetaminophen results in increased expression of RNF207 mRNA] (PMID 18700144)
- MAP3K5 protein affects the reaction [Acetaminophen results in increased expression of RTP1 mRNA] (PMID 18700144)
- MAP3K5 protein affects the reaction [Acetaminophen results in increased expression of SCT mRNA] (PMID 18700144)
- MAP3K5 protein affects the reaction [Acetaminophen results in increased expression of SLC25A2 mRNA] (PMID 18700144)
- MAP3K5 protein affects the reaction [Acetaminophen results in increased expression of SLFN3 mRNA] (PMID 18700144)
- MAP3K5 protein affects the reaction [Acetaminophen results in increased expression of SPZ1 mRNA] (PMID 18700144)
- MAP3K5 protein affects the reaction [Acetaminophen results in increased expression of STAT3 mRNA] (PMID 18700144)
- MAP3K5 protein affects the reaction [Acetaminophen results in increased expression of SYF2 mRNA] (PMID 18700144)
- MAP3K5 protein affects the reaction [Acetaminophen results in increased expression of TMEM54 mRNA] (PMID 18700144)
- MAP3K5 protein affects the reaction [Acetaminophen results in increased expression of TRP63 mRNA] (PMID 18700144)
- MAP3K5 protein affects the reaction [Acetaminophen results in increased expression of TSC22D2 mRNA] (PMID 18700144)
- MAP3K5 protein affects the reaction [Acetaminophen results in increased expression of TWSG1 mRNA] (PMID 18700144)
- MAP3K5 protein affects the reaction [Acetaminophen results in increased expression of USP31 mRNA] (PMID 18700144)
- MAP3K5 protein affects the reaction [Acetaminophen results in increased expression of USP6NL mRNA] (PMID 18700144)
- MAP3K5 protein affects the reaction [Acetaminophen results in increased expression of WDFY3 mRNA] (PMID 18700144)
- MAP3K5 protein affects the reaction [Acetaminophen results in increased expression of ZDHHC6 mRNA] (PMID 18700144)
- MAP3K5 protein affects the reaction [Acetaminophen results in increased expression of ZFAND2A mRNA] (PMID 18700144)
- MAP3K5 protein promotes the reaction [Acetaminophen results in increased phosphorylation of and results in increased activity of MAPK8 protein] (PMID 18700144)
- MAP3K5 protein promotes the reaction [Acetaminophen results in increased phosphorylation of and results in increased activity of MAPK9 protein] (PMID 18700144)
- MAP3K5 protein results in increased susceptibility to Acetaminophen (PMID 18700144)
- [Acetaminophen co-treated with Carbon Tetrachloride] results in increased phosphorylation of MAPK1 protein (PMID 29873576)
- caffeic acid inhibits the reaction [Acetaminophen results in increased phosphorylation of MAPK1 protein] (PMID 27720869)
- Rosiglitazone inhibits the reaction [Acetaminophen results in increased phosphorylation of MAPK1 protein] (PMID 27866976)
- SESN2 protein inhibits the reaction [Acetaminophen results in increased phosphorylation of MAPK1 protein] (PMID 28209544)
- [Acetaminophen co-treated with Carbon Tetrachloride] results in increased phosphorylation of MAPK3 protein (PMID 29873576)
- caffeic acid inhibits the reaction [Acetaminophen results in increased phosphorylation of MAPK3 protein] (PMID 27720869)
- [magnolin co-treated with Acetaminophen] results in decreased phosphorylation of MAPK3 protein (PMID 39952301)
- Rosiglitazone inhibits the reaction [Acetaminophen results in increased phosphorylation of MAPK3 protein] (PMID 27866976)
- SESN2 protein inhibits the reaction [Acetaminophen results in increased phosphorylation of MAPK3 protein] (PMID 28209544)
- (4-(((2-(3-fluoro-4-(trifluoromethyl)phenyl)-4-methyl-1,3-thiazol-5-yl)methyl)sulfanyl)-2-methylphenoxy)acetic acid inhibits the reaction [Acetaminophen results in increased phosphorylation of MAPK8 protein] (PMID 39617257)
- [Acetaminophen co-treated with Carbon Tetrachloride] results in increased phosphorylation of MAPK8 protein (PMID 29873576)
- Acetaminophen results in increased activity of and affects the localization of MAPK8 protein (PMID 22980195)
- Acetaminophen results in increased activity of and results in increased phosphorylation of MAPK8 protein (PMID 19436114)
- Acetaminophen results in increased phosphorylation of and affects the activity of MAPK8 protein (PMID 17185352)
- Acetaminophen results in increased phosphorylation of and affects the localization of MAPK8 protein (PMID 25752611, 27002509, 29739258)
- Acetaminophen results in increased phosphorylation of and results in increased activity of MAPK8 protein (PMID 18700144, 19739265, 29325178)
- Acetylcysteine inhibits the reaction [Acetaminophen results in increased phosphorylation of MAPK8 protein] (PMID 37598316)
- Fomepizole inhibits the reaction [Acetaminophen results in increased phosphorylation of and affects the localization of MAPK8 protein] (PMID 29739258, 30903181)
- Glutathione inhibits the reaction [Acetaminophen results in increased phosphorylation of MAPK8 protein] (PMID 20423716)
- leupeptin promotes the reaction [Acetaminophen results in increased phosphorylation of MAPK8 protein] (PMID 33458793)
- manumycin inhibits the reaction [Acetaminophen results in increased phosphorylation of and results in increased activity of MAPK8 protein] (PMID 19739265)
- MAPK8 protein results in increased susceptibility to Acetaminophen (PMID 18700144)
- MitoTEMPO inhibits the reaction [Acetaminophen results in increased phosphorylation of MAPK8 protein] (PMID 33290831)
- OGT gene mutant form inhibits the reaction [Acetaminophen results in increased phosphorylation of and results in increased activity of MAPK8 protein] (PMID 29325178)
- pirfenidone inhibits the reaction [Acetaminophen results in increased phosphorylation of MAPK8 protein] (PMID 34890640)
- PRKN gene mutant form affects the reaction [Acetaminophen results in increased phosphorylation of and affects the localization of MAPK8 protein] (PMID 25752611)
- PRKN mutant form affects the reaction [Acetaminophen results in increased phosphorylation of MAPK8 protein] (PMID 25752611)
- PTGES2 protein affects the reaction [Acetaminophen results in increased phosphorylation of MAPK8 protein] (PMID 31444509)
- pyrazolanthrone affects the reaction [TALDO1 gene mutant form promotes the reaction [Acetaminophen results in increased activity of and results in increased phosphorylation of MAPK8 protein]] (PMID 19436114)
- pyrazolanthrone inhibits the reaction [Acetaminophen results in increased activity of and results in increased phosphorylation of MAPK8 protein] (PMID 19436114)
- pyrazolanthrone inhibits the reaction [Acetaminophen results in increased phosphorylation of and affects the activity of MAPK8 protein] (PMID 17185352)
- Resveratrol inhibits the reaction [Acetaminophen results in increased phosphorylation of MAPK8 protein] (PMID 25956474)
- [RIPK1 protein affects the susceptibility to Acetaminophen] which affects the phosphorylation of and affects the localization of MAPK8 protein (PMID 33460648)
- SHP gene mutant form inhibits the reaction [Acetaminophen results in increased phosphorylation of and affects the localization of MAPK8 protein] (PMID 37792503)
- SLC10A1 protein promotes the reaction [Acetaminophen results in increased phosphorylation of MAPK8 protein] (PMID 39947258)
- [sulforaphane co-treated with Acetaminophen] results in increased phosphorylation of MAPK8 protein (PMID 37598316)
- TALDO1 gene mutant form promotes the reaction [Acetaminophen results in increased activity of and results in increased phosphorylation of MAPK8 protein] (PMID 19436114)
- TEMPO inhibits the reaction [Acetaminophen results in increased phosphorylation of MAPK8 protein] (PMID 33290831)
- thiamet G promotes the reaction [Acetaminophen results in increased phosphorylation of and results in increased activity of MAPK8 protein] (PMID 29325178)
- [TNFAIP3 protein affects the susceptibility to Acetaminophen] which affects the phosphorylation of and affects the localization of MAPK8 protein (PMID 33460648)
- zinc chloride inhibits the reaction [Acetaminophen results in increased phosphorylation of MAPK8 protein] (PMID 20423716)
- Acetaminophen results in increased phosphorylation of and affects the localization of MAPK9 protein (PMID 25752611, 27002509)
- Acetaminophen results in increased phosphorylation of and results in increased activity of MAPK9 protein (PMID 18700144, 19739265)
- Glutathione inhibits the reaction [Acetaminophen results in increased phosphorylation of MAPK9 protein] (PMID 20423716)
- [magnolin co-treated with Acetaminophen] results in decreased expression of MAPK9 protein (PMID 39952301)
- magnolin inhibits the reaction [Acetaminophen results in increased phosphorylation of MAPK9 protein] (PMID 39952301)
- manumycin inhibits the reaction [Acetaminophen results in increased phosphorylation of and results in increased activity of MAPK9 protein] (PMID 19739265)
- MAPK9 protein results in increased susceptibility to Acetaminophen (PMID 18700144)
- MAPK9 results in decreased susceptibility to Acetaminophen (PMID 18586006)
- MitoTEMPO inhibits the reaction [Acetaminophen results in increased phosphorylation of MAPK9 protein] (PMID 33290831)
- PRKN gene mutant form affects the reaction [Acetaminophen results in increased phosphorylation of and affects the localization of MAPK9 protein] (PMID 25752611)
- PRKN mutant form affects the reaction [Acetaminophen results in increased phosphorylation of MAPK9 protein] (PMID 25752611)
- Resveratrol inhibits the reaction [Acetaminophen results in increased phosphorylation of MAPK9 protein] (PMID 25956474)
- TEMPO inhibits the reaction [Acetaminophen results in increased phosphorylation of MAPK9 protein] (PMID 33290831)
- zinc chloride inhibits the reaction [Acetaminophen results in increased phosphorylation of MAPK9 protein] (PMID 20423716)
- MARCO gene mutant form results in increased susceptibility to Acetaminophen (PMID 40117216)
- [Clofibrate co-treated with Acetaminophen] affects the expression of MB mRNA (PMID 17585979)
- PPARA affects the reaction [[Clofibrate co-treated with Acetaminophen] affects the expression of MB mRNA] (PMID 17585979)
- [Clofibrate co-treated with Acetaminophen] affects the expression of MBL2 mRNA (PMID 17585979)
- PANX1 gene mutant form inhibits the reaction [Acetaminophen results in decreased expression of MBL2 mRNA] (PMID 29246445)
- PPARA affects the reaction [[Clofibrate co-treated with Acetaminophen] affects the expression of MBL2 mRNA] (PMID 17585979)
- [Clofibrate co-treated with Acetaminophen] affects the expression of MC1R mRNA (PMID 17585979)
- PPARA affects the reaction [[Clofibrate co-treated with Acetaminophen] affects the expression of MC1R mRNA] (PMID 17585979)
- Acetaminophen promotes the reaction [PRKN gene mutant form results in increased expression of MCL1 protein] (PMID 25752611)
- Bortezomib inhibits the reaction [Acetaminophen results in decreased expression of MCL1 protein] (PMID 25752611)
- PRKN mutant form inhibits the reaction [Acetaminophen results in increased expression of MCL1 protein] (PMID 25752611)
- PANX1 gene mutant form inhibits the reaction [Acetaminophen results in increased expression of MCM6 mRNA] (PMID 29246445)
- [Clofibrate co-treated with Acetaminophen] affects the expression of MCM7 mRNA (PMID 17585979)
- PPARA affects the reaction [[Clofibrate co-treated with Acetaminophen] affects the expression of MCM7 mRNA] (PMID 17585979)
- [Clofibrate co-treated with Acetaminophen] affects the expression of MCRS1 mRNA (PMID 17585979)
- PPARA affects the reaction [[Clofibrate co-treated with Acetaminophen] affects the expression of MCRS1 mRNA] (PMID 17585979)
- dioscin inhibits the reaction [Acetaminophen results in decreased expression of MDH1 protein] (PMID 22939915)
- [Clofibrate co-treated with Acetaminophen] affects the expression of MDM2 mRNA (PMID 17585979)
- PPARA affects the reaction [[Clofibrate co-treated with Acetaminophen] affects the expression of MDM2 mRNA] (PMID 17585979)
- [Clofibrate co-treated with Acetaminophen] affects the expression of ME1 mRNA (PMID 17585979)
- PPARA affects the reaction [[Clofibrate co-treated with Acetaminophen] affects the expression of ME1 mRNA] (PMID 17585979)
- [Clofibrate co-treated with Acetaminophen] affects the expression of MERTK mRNA (PMID 17585979)
- PPARA affects the reaction [[Clofibrate co-treated with Acetaminophen] affects the expression of MERTK mRNA] (PMID 17585979)
- [Clofibrate co-treated with Acetaminophen] affects the expression of METTL3 mRNA (PMID 17585979)
- PPARA affects the reaction [[Clofibrate co-treated with Acetaminophen] affects the expression of METTL3 mRNA] (PMID 17585979)
- [Clofibrate co-treated with Acetaminophen] affects the expression of METTL9 mRNA (PMID 17585979)
- PPARA affects the reaction [[Clofibrate co-treated with Acetaminophen] affects the expression of METTL9 mRNA] (PMID 17585979)
- [Clofibrate co-treated with Acetaminophen] affects the expression of MFAP4 mRNA (PMID 17585979)
- PPARA affects the reaction [[Clofibrate co-treated with Acetaminophen] affects the expression of MFAP4 mRNA] (PMID 17585979)
- Acetaminophen results in decreased expression of and results in increased cleavage of MFN2 protein (PMID 35713544)
- acetylleucyl-leucyl-norleucinal inhibits the reaction [Acetaminophen results in decreased expression of and results in increased cleavage of MFN2 protein] (PMID 35713544)
- calpeptin inhibits the reaction [Acetaminophen results in decreased expression of and results in increased cleavage of MFN2 protein] (PMID 35713544)
- [Clofibrate co-treated with Acetaminophen] affects the expression of MGLL mRNA (PMID 17585979)
- PPARA affects the reaction [[Clofibrate co-treated with Acetaminophen] affects the expression of MGLL mRNA] (PMID 17585979)
- [Clofibrate co-treated with Acetaminophen] affects the expression of MGST1 mRNA (PMID 17585979)
- PPARA affects the reaction [[Clofibrate co-treated with Acetaminophen] affects the expression of MGST1 mRNA] (PMID 17585979)
- [Clofibrate co-treated with Acetaminophen] affects the expression of MGST3 mRNA (PMID 17585979)
- PPARA affects the reaction [[Clofibrate co-treated with Acetaminophen] affects the expression of MGST3 mRNA] (PMID 17585979)
- [Clofibrate co-treated with Acetaminophen] affects the expression of MID1IP1 mRNA (PMID 17585979)
- PPARA affects the reaction [[Clofibrate co-treated with Acetaminophen] affects the expression of MID1IP1 mRNA] (PMID 17585979)
- [Clofibrate co-treated with Acetaminophen] affects the expression of MIP mRNA (PMID 17585979)
- PPARA affects the reaction [[Clofibrate co-treated with Acetaminophen] affects the expression of MIP mRNA] (PMID 17585979)
- PANX1 gene mutant form inhibits the reaction [Acetaminophen results in increased expression of MIR101C mRNA] (PMID 29246445)
- MIR19B-1 inhibits the reaction [Acetaminophen results in increased expression of SIRT1 protein] (PMID 31077331)
- MIR21 gene mutant form inhibits the reaction [Acetaminophen results in decreased expression of PPARG mRNA] (PMID 38180883)
- MIR21 gene mutant form results in decreased susceptibility to Acetaminophen (PMID 38180883)
- [MIR21 gene mutant form results in increased expression of PPARG protein] which results in decreased susceptibility to Acetaminophen (PMID 38180883)
- PANX1 gene mutant form inhibits the reaction [Acetaminophen results in decreased expression of MIR7667 mRNA] (PMID 29246445)
- Acetaminophen results in decreased expression of and results in increased phosphorylation of MLKL protein (PMID 33021112)
- MLKL gene mutant form results in increased susceptibility to Acetaminophen (PMID 39985503)
- [MLKL gene mutant form results in increased susceptibility to Acetaminophen] which results in decreased expression of SQSTM1 protein (PMID 39985503)
- PANX1 gene mutant form inhibits the reaction [Acetaminophen results in increased expression of MMP12 mRNA] (PMID 29246445)
- PANX1 gene mutant form inhibits the reaction [Acetaminophen results in increased expression of MMP14 mRNA] (PMID 29246445)
- Lycopene inhibits the reaction [Acetaminophen results in increased activity of MMP2 protein] (PMID 27989599)
- [Clofibrate co-treated with Acetaminophen] affects the expression of MMP7 mRNA (PMID 17585979)
- PPARA affects the reaction [[Clofibrate co-treated with Acetaminophen] affects the expression of MMP7 mRNA] (PMID 17585979)
- TNFRSF1A protein affects the reaction [Acetaminophen results in increased expression of MMP9 mRNA] (PMID 14550746)
- [Clofibrate co-treated with Acetaminophen] affects the expression of MNDA mRNA (PMID 17585979)
- PPARA affects the reaction [[Clofibrate co-treated with Acetaminophen] affects the expression of MNDA mRNA] (PMID 17585979)
- [Clofibrate co-treated with Acetaminophen] affects the expression of MOB1A mRNA (PMID 17585979)
- PPARA affects the reaction [[Clofibrate co-treated with Acetaminophen] affects the expression of MOB1A mRNA] (PMID 17585979)
- [Clofibrate co-treated with Acetaminophen] affects the expression of MOGAT2 mRNA (PMID 17585979)
- PPARA affects the reaction [[Clofibrate co-treated with Acetaminophen] affects the expression of MOGAT2 mRNA] (PMID 17585979)
- [Clofibrate co-treated with Acetaminophen] affects the expression of MPC2 mRNA (PMID 17585979)
- PPARA affects the reaction [[Clofibrate co-treated with Acetaminophen] affects the expression of MPC2 mRNA] (PMID 17585979)
- PANX1 gene mutant form inhibits the reaction [Acetaminophen results in increased expression of MPEG1 mRNA] (PMID 29246445)
- [celastrol co-treated with coomassie Brilliant Blue] inhibits the reaction [Acetaminophen results in increased activity of MPO protein] (PMID 28435131)
- celastrol inhibits the reaction [Acetaminophen results in increased activity of MPO protein] (PMID 28435131)
- Chlorogenic Acid inhibits the reaction [Acetaminophen results in increased expression of MPO protein] (PMID 26079055)
- coomassie Brilliant Blue inhibits the reaction [Acetaminophen results in increased activity of MPO protein] (PMID 28435131)
- Mesna inhibits the reaction [Acetaminophen results in increased activity of MPO protein] (PMID 15669031)
- [Clofibrate co-treated with Acetaminophen] affects the expression of MPP1 mRNA (PMID 17585979)
- PANX1 gene mutant form inhibits the reaction [Acetaminophen results in increased expression of MPP1 mRNA] (PMID 29246445)
- PPARA affects the reaction [[Clofibrate co-treated with Acetaminophen] affects the expression of MPP1 mRNA] (PMID 17585979)
- PANX1 gene mutant form promotes the reaction [Acetaminophen results in increased expression of MRAP mRNA] (PMID 29246445)
- [Clofibrate co-treated with Acetaminophen] affects the expression of MRPL45 mRNA (PMID 17585979)
- PPARA affects the reaction [[Clofibrate co-treated with Acetaminophen] affects the expression of MRPL45 mRNA] (PMID 17585979)
- [Clofibrate co-treated with Acetaminophen] affects the expression of MRPL46 mRNA (PMID 17585979)
- PPARA affects the reaction [[Clofibrate co-treated with Acetaminophen] affects the expression of MRPL46 mRNA] (PMID 17585979)
- [Clofibrate co-treated with Acetaminophen] affects the expression of MRPL53 mRNA (PMID 17585979)
- PPARA affects the reaction [[Clofibrate co-treated with Acetaminophen] affects the expression of MRPL53 mRNA] (PMID 17585979)
- PANX1 gene mutant form inhibits the reaction [Acetaminophen results in increased expression of MSMO1 mRNA] (PMID 29246445)
- MST1R protein affects the reaction [Acetaminophen results in decreased abundance of Glutathione] (PMID 22575169)
- MST1R protein affects the reaction [Acetaminophen results in increased expression of TNF mRNA] (PMID 22575169)
- MST1R protein affects the reaction [Acetaminophen results in increased expression of TNFRSF1A protein] (PMID 22575169)
- MST1R protein affects the susceptibility to Acetaminophen (PMID 22575169)
- [MST1R protein mutant form co-treated with Acetaminophen] results in increased expression of NOS2 protein (PMID 22575169)
- [Acetaminophen co-treated with Ozone] results in increased expression of MT1 mRNA (PMID 20123758)
- [Clofibrate co-treated with Acetaminophen] affects the expression of MT1 mRNA (PMID 17585979)
- Ozone promotes the reaction [Acetaminophen results in increased expression of MT1 mRNA] (PMID 20123758)
- PDK4 protein affects the reaction [Acetaminophen results in increased expression of MT1 mRNA] (PMID 31809757)
- PPARA affects the reaction [[Clofibrate co-treated with Acetaminophen] affects the expression of MT1 mRNA] (PMID 17585979)
- [Clofibrate co-treated with Acetaminophen] affects the expression of MT2 mRNA (PMID 17585979)
- PPARA affects the reaction [[Clofibrate co-treated with Acetaminophen] affects the expression of MT2 mRNA] (PMID 17585979)
- [Clofibrate co-treated with Acetaminophen] affects the expression of MTAG2 mRNA (PMID 17585979)
- PPARA affects the reaction [[Clofibrate co-treated with Acetaminophen] affects the expression of MTAG2 mRNA] (PMID 17585979)
- PANX1 gene mutant form inhibits the reaction [Acetaminophen results in increased expression of MTMR11 mRNA] (PMID 29246445)
- [Clofibrate co-treated with Acetaminophen] affects the expression of MTOR mRNA (PMID 17585979)
- PPARA affects the reaction [[Clofibrate co-treated with Acetaminophen] affects the expression of MTOR mRNA] (PMID 17585979)
- [Clofibrate co-treated with Acetaminophen] affects the expression of MUC13 mRNA (PMID 17585979)
- PPARA affects the reaction [[Clofibrate co-treated with Acetaminophen] affects the expression of MUC13 mRNA] (PMID 17585979)
- [Clofibrate co-treated with Acetaminophen] affects the expression of MUC17 mRNA (PMID 17585979)
- PANX1 gene mutant form inhibits the reaction [Acetaminophen results in increased expression of MUC17 mRNA] (PMID 29246445)
- PPARA affects the reaction [[Clofibrate co-treated with Acetaminophen] affects the expression of MUC17 mRNA] (PMID 17585979)
- [Clofibrate co-treated with Acetaminophen] affects the expression of MUP1 mRNA (PMID 17585979)
- PPARA affects the reaction [[Clofibrate co-treated with Acetaminophen] affects the expression of MUP1 mRNA] (PMID 17585979)
- [Clofibrate co-treated with Acetaminophen] affects the expression of MUP2 mRNA (PMID 17585979)
- PPARA affects the reaction [[Clofibrate co-treated with Acetaminophen] affects the expression of MUP2 mRNA] (PMID 17585979)
- [Clofibrate co-treated with Acetaminophen] affects the expression of MVD mRNA (PMID 17585979)
- PANX1 gene mutant form inhibits the reaction [Acetaminophen results in increased expression of MVD mRNA] (PMID 29246445)
- PPARA affects the reaction [[Clofibrate co-treated with Acetaminophen] affects the expression of MVD mRNA] (PMID 17585979)
- PANX1 gene mutant form inhibits the reaction [Acetaminophen results in increased expression of MVK mRNA] (PMID 29246445)
- [Clofibrate co-treated with Acetaminophen] affects the expression of MVP mRNA (PMID 17585979)
- PPARA affects the reaction [[Clofibrate co-treated with Acetaminophen] affects the expression of MVP mRNA] (PMID 17585979)
- [Clofibrate co-treated with Acetaminophen] affects the expression of MXD3 mRNA (PMID 17585979)
- PPARA affects the reaction [[Clofibrate co-treated with Acetaminophen] affects the expression of MXD3 mRNA] (PMID 17585979)
- [Clofibrate co-treated with Acetaminophen] affects the expression of MYBL1 mRNA (PMID 17585979)
- PPARA affects the reaction [[Clofibrate co-treated with Acetaminophen] affects the expression of MYBL1 mRNA] (PMID 17585979)
- [Clofibrate co-treated with Acetaminophen] affects the expression of MYC mRNA (PMID 17585979)
- O(2)-vinyl-1-(pyrrolidin-1-yl)diazen-1-ium-1,2-diolate inhibits the reaction [Acetaminophen results in increased expression of MYC mRNA] (PMID 12540782)
